# Ubiquitin carboxyl-terminal hydrolase 6 (gene USP6, UniProt P35125, HMDBP10134, locus 17p13); also called Deubiquitinating enzyme 6, Proto-oncogene TRE-2, Ubiquitin thiolesterase 6, Ubiquitin-specific-processing protease 6

Organism: Homo sapiens
Type: enzyme
EC: 3.4.19.12
Location: Cell membrane; Cytoplasm; Endosome
General function: Involved in ubiquitin thiolesterase activity
Specific function: Deubiquitinase with an ATP-independent isopeptidase activity, cleaving at the C-terminus of the ubiquitin moiety. Catalyzes its own deubiquitination. In vitro, isoform 2, but not isoform 3, shows deubiquitinating activity. Promotes plasma membrane localization of ARF6 and selectively regulates ARF6- dependent endocytic protein trafficking. Is able to initiate tumorigenesis by inducing the production of matrix metalloproteinases following NF-kappa-B activation
Domains: TBC (PF00566), UCH (PF00443)

## Associated metabolites
Water

## Gene Ontology
Component: intracellular; cell part
Function: rab gtpase activator activity; ras gtpase activator activity; ubiquitin thiolesterase activity; small gtpase regulator activity; gtpase regulator activity; nucleoside-triphosphatase regulator activity; thiolester hydrolase activity; enzyme regulator activity; hydrolase activity; catalytic activity; hydrolase activity, acting on ester bonds
Process: regulation of nucleotide catabolic process; regulation of rab gtpase activity; ubiquitin-dependent protein catabolic process; modification-dependent protein catabolic process; modification-dependent macromolecule catabolic process; cellular macromolecule catabolic process; macromolecule catabolic process; regulation of ras gtpase activity; regulation of gtpase activity; regulation of gtp catabolic process; regulation of purine nucleotide catabolic process; biological regulation; regulation of nucleotide metabolic process; regulation of nucleobase, nucleoside, nucleotide and nucleic acid metabolic process; regulation of cellular metabolic process; catabolic process; metabolic process; regulation of metabolic process; regulation of biological process

## References
PMID 16127172, PMID 12612085, PMID 15026324, PMID 15509780, PMID 12604796, PMID 1565468, PMID 8247125, PMID 14521938, PMID 20418905